A biochemical reaction

Equation
Acyl-CoA + 1-Organyl-2-lyso-sn-glycero-3-phosphocholine <=> CoA + 1-Radyl-2-acyl-sn-glycero-3-phosphocholine

Compounds
CoA (C00010, C21H36N7O16P3S)
Acyl-CoA (C00040, C22H35N7O17P3SR)
1-Organyl-2-lyso-sn-glycero-3-phosphocholine (C04317, C8H20NO6PR)
1-Radyl-2-acyl-sn-glycero-3-phosphocholine (C05212, C9H19NO7PR2)

Substrate-product pairs
CoA / Acyl-CoA (RC00004)
1-Organyl-2-lyso-sn-glycero-3-phosphocholine / 1-Radyl-2-acyl-sn-glycero-3-phosphocholine (RC00037)

Pathways
Ether lipid metabolism (map00565)
Metabolic pathways (map01100)

Name of this reaction: acyl-CoA:1-alkyl-sn-glycero-3-phosphocholine O-acyltransferase
KEGG reaction R03438

Enzymes
1-acylglycerophosphocholine O-acyltransferase (EC 2.3.1.23)
1-alkylglycerophosphocholine O-acyltransferase (EC 2.3.1.63)

Orthologs
lysophosphatidylcholine acyltransferase / lyso-PAF acetyltransferase (LPCAT1_2, K13510): human LPCAT2, LPCAT1; Arabidopsis AT1G80950, AT2G45670

Cross-references
RHEA: 23995
